Organism: Homo sapiens
Location: Cell membrane; Multi-pass membrane protein
General function: Involved in G-protein coupled receptor protein signaling pathway
Specific function: Inhibits neurotransmitter release by reducing calcium ion currents and increasing potassium ion conductance. Highly stereoselective. receptor for enkephalins
Domains: 7tm_1 (PF00001)

Associated metabolites:
Calcium; Loperamide; Codeine (PMID 16386786, 7885194, 12067475, 8119316, 2156065, 11752352); Tramadol (PMID 19027293); Morphine (PMID 16530171, 16534251, 16539674, 16650582, 16678156, 11752352, 12015197); Methadone (PMID 19843777); Oxycodone (PMID 17525040, 11752352); Butorphanol (PMID 12127012, 12470863, 15942128, 8968334, 8746803, 7705457, 17909753, 11752352); Propoxyphene (PMID 6151117); Naltrexone (PMID 11752352, 15788780, 17661275, 17487229, 9673788, 9040115); Sufentanil (PMID 1330549, 8612823); Fentanyl (PMID 15665994, 15828941, 15868528, 16372825, 16861092, 19403616); Nalbuphine (PMID 8093631, 2826773, 11752352); Levorphanol (PMID 17039381); Remifentanil (PMID 18815346, 15665994, 15828941, 15868528, 16372825, 16861092); Hydrocodone (PMID 16291875, 14600248, 11752352); Diphenoxylate (PMID 8583364); Naloxone (PMID 12650833, 12657847, 12749773, 14646257, 14708857, 18354714, 17367258); Oxymorphone (PMID 17595308, 14998329); Alvimopan (PMID 15882122, 17340127)

Gene Ontology:
Component: intrinsic to membrane; membrane part; integral to membrane; cell part
Function: peptide receptor activity; peptide receptor activity, g-protein coupled; opioid receptor activity; delta-opioid receptor activity; molecular transducer activity; signal transducer activity; receptor activity
Process: g-protein coupled receptor protein signaling pathway; cell surface receptor linked signaling pathway; signaling pathway; signaling

References:
PMID 16710414, PMID 12142540, PMID 8201839, PMID 7808419, PMID 15086532, PMID 10982041, PMID 12847517

Protein: Delta-type opioid receptor (gene OPRD1, UniProt P41143, HMDBP02444, locus 1p36.1-p34.3); also called D-OR-1, DOR-1